Pathway figure: Pathways in the aerobic methanotrophic bacterium Methylococcus capsulatus involved in the metabolism of single-carbon compounds, as determined by genome sequencing and proteome analysis
Paper: A genomic view of methane oxidation by aerobic bacteria and anaerobic archaea. Ludmila Chistoserdova, et al. Genome Biol. 2005;6(2):208-208. PMC551527, Figure 2

Caption: Pathways in the aerobic methanotrophic bacterium Methylococcus capsulatus involved in the metabolism of single-carbon compounds, as determined by genome sequencing and proteome analysis. Formaldehyde produced from methane can be metabolized in the following alternative ways: (a) through the ribulose monophosphate (RuMP) cycle, which can either generate biomass (via the assimilatory (A) RuMP cycle) or CO2 (via the dissimilatory (D) RuMP cycle); (b) by conversion to formate via intermediates containing tetrahydromethanopterin (H4MPT); (c) via methylene-tetrahydrofolate (methylene-H4F) to the serine cycle and from there into biomass. Under certain conditions, there can be an excess of formaldehyde and formate; the former can be used up through pathway (c) and the latter by reduction to methylene-H4F (d) and thus directed into the serine cycle. CO2 produced in any of these reactions can be converted to biomass by either (e) the serine cycle or (f) the Calvin-Benson-Bassham (CBB) cycle.
